Organism: Escherichia coli K-12 MG1655
Source: RegulonDB 14.5
Location: 2673816-2675761, reverse strand
Promoter sequences: the transcription start is the capital letter

Genes in order:
1. yphC (b2545): putative zinc-binding dehydrogenase YphC
2. yphB (b2544): putative aldose 1-epimerase YphB

Transcription units:
- yphC, yphB. Weak evidence.

Operon: yphCB
